Reactions of EC class 3.4.13 outside named pathways (BKMS-react)

- beta-Ala-His dipeptidase (EC 3.4.13.20): beta-alaninamide + H2O = beta-alanine + NH3
   note: natural substrates
   ids: MetaCyc RXN-10760; BRENDA BR49103
- cytosol nonspecific dipeptidase (EC 3.4.13.18): glycyl-L-glutamic acid + H2O = glycine + L-glutamate
   note: This reaction is needed because automated instantiation of this case fails for the generic version |FRAME: 3.4.13.18-RXN|.; natural substrates
   ids: MetaCyc RXN0-6984; BRENDA BS140338
- cytosol nonspecific dipeptidase (EC 3.4.13.18): glycyl-L-aspartic acid + H2O = glycine + L-aspartate
   note: This reaction is needed because automated instantiation of this case fails for the generic version |FRAME: 3.4.13.18-RXN|.; natural substrates
   ids: MetaCyc RXN0-6987; BRENDA BS140339
- cytosol nonspecific dipeptidase (EC 3.4.13.18): glycyl-L-asparagine + H2O = glycine + L-asparagine
   note: This reaction is needed because automated instantiation of this case fails for the generic version |FRAME: 3.4.13.18-RXN|.; natural substrates
   ids: MetaCyc RXN0-6982; BRENDA BS140340
- cytosol nonspecific dipeptidase (EC 3.4.13.18); membrane dipeptidase (EC 3.4.13.19): L-Ala-Gly + H2O = L-Ala + Gly
   note: This reaction is needed because automated instantiation of this case fails for the generic version |FRAME: 3.4.13.18-RXN|.; natural substrates
   ids: MetaCyc RXN0-6977; SABIO-RK 13002; BRENDA BS14593
- Met-Xaa dipeptidase (EC 3.4.13.12); cytosol nonspecific dipeptidase (EC 3.4.13.18); membrane dipeptidase (EC 3.4.13.19); beta-Ala-His dipeptidase (EC 3.4.13.20): L-Ala-L-Leu + H2O = L-Ala + L-Leu
   note: This reaction is needed because automated instantiation of this case fails for the generic version |FRAME: 3.4.13.18-RXN|.; natural substrates
   ids: MetaCyc RXN0-6979; BRENDA BS14594
- cytosol nonspecific dipeptidase (EC 3.4.13.18); Xaa-Pro dipeptidase (EC 3.4.13.9): Gly-Pro + H2O = Glycine + proline
   note: This reaction is needed because automated instantiation of this case fails for the generic version |FRAME: 3.4.13.18-RXN|.; natural substrates
   ids: MetaCyc RXN0-6988; SABIO-RK 12810; BRENDA BS17158
- cytosol nonspecific dipeptidase (EC 3.4.13.18): Gly-Met + H2O = glycine + L-methionine
   note: This reaction is needed because automated instantiation of this case fails for the generic version |FRAME: 3.4.13.18-RXN|.; natural substrates
   ids: MetaCyc RXN0-6974; BRENDA BS17165
- membrane dipeptidase (EC 3.4.13.19); dipeptidase E (EC 3.4.13.21): Asp-Phe + H2O = Asp + Phe
   note: natural substrates
   ids: MetaCyc RXN-21570; BRENDA BS358882
- cytosol nonspecific dipeptidase (EC 3.4.13.18); membrane dipeptidase (EC 3.4.13.19): Ala-Asp + H2O = Ala + Asp
   note: This reaction is needed because automated instantiation of this case fails for the generic version |FRAME: 3.4.13.18-RXN|.; natural substrates
   ids: MetaCyc RXN0-6975; BRENDA BS361375
- cytosol nonspecific dipeptidase (EC 3.4.13.18); membrane dipeptidase (EC 3.4.13.19); beta-Ala-His dipeptidase (EC 3.4.13.20); Xaa-methyl-His dipeptidase (EC 3.4.13.5): Ala-His + H2O = Ala + His
   note: This reaction is needed because automated instantiation of this case fails for the generic version |FRAME: 3.4.13.18-RXN|.; natural substrates
   ids: MetaCyc RXN0-6978; SABIO-RK 10589; BRENDA BS361508
- Glu-Glu dipeptidase (EC 3.4.13.7): alpha-L-glutamyl-L-glutamic acid + H2O = L-Glu + L-Glu
   note: natural substrates
   ids: MetaCyc 3.4.13.7-RXN; BRENDA BS361744
- non-stereospecific dipeptidase (EC 3.4.13.17): dipeptides + H2O = amino acids
   note: natural substrates, generic
   ids: MetaCyc 3.4.13.17-RXN; BRENDA BS36253
- Met-Xaa dipeptidase (EC 3.4.13.12); cytosol nonspecific dipeptidase (EC 3.4.13.18): Met-Ala + H2O = Met + Ala
   note: This reaction is needed because automated instantiation of this case fails for the generic version |FRAME: 3.4.13.18-RXN|.; natural substrates, generic
   ids: MetaCyc RXN0-6985; BRENDA BS37028
- cytosol nonspecific dipeptidase (EC 3.4.13.18); membrane dipeptidase (EC 3.4.13.19): Ala-Gln + H2O = Ala + Gln
   note: This reaction is needed because automated instantiation of this case fails for the generic version |FRAME: 3.4.13.18-RXN|.; natural substrates
   ids: MetaCyc RXN0-6976; BRENDA BS391211
- beta-Ala-His dipeptidase (EC 3.4.13.20): beta-homoVal-beta-homoAla-beta-homoLeu + H2O = beta-homoVal + beta-homoAla-beta-homoLeu
   note: natural substrates
   ids: MetaCyc RXN-12323; BRENDA BS411779
- cysteinylglycine-S-conjugate dipeptidase (EC 3.4.13.23): bimane S-cysteinylglycine + H2O = bimane S-cysteine + glycine
   note: natural substrates
   ids: MetaCyc RXN-19581; BRENDA BS449682
- cysteinylglycine-S-conjugate dipeptidase (EC 3.4.13.23): S-benzyl-L-Cys-Gly + H2O = S-benzyl-L-Cys + glycine
   note: natural substrates
   ids: MetaCyc RXN-19568; BRENDA BS450583
- dipeptidase E (EC 3.4.13.21): Asp-Leu + H2O = Asp + Leu
   note: natural substrates
   ids: SABIO-RK 13274; BRENDA BS358910
- Met-Xaa dipeptidase (EC 3.4.13.12): dipeptide with an N-terminal L-methionine + H2O = L-methionine + proteinogenic amino acid
   note: natural substrates, generic, protein
   ids: MetaCyc 3.4.13.12-RXN
- cytosol nonspecific dipeptidase (EC 3.4.13.18); Xaa-methyl-His dipeptidase (EC 3.4.13.5): dipeptide + H2O = proteinogenic amino acid
   note: natural substrates, generic, protein
   ids: MetaCyc 3.4.13.18-RXN,3.4.13.5-RXN
- membrane dipeptidase (EC 3.4.13.19): H2O + dipeptide = proteinogenic amino acid
   note: natural substrates, generic, protein
   ids: MetaCyc 3.4.13.19-RXN
- dipeptidase E (EC 3.4.13.21): dipetide with an N-terminal L-aspartate + H2O = L-aspartate + proteinogenic amino acid
   note: natural substrates, generic, protein
   ids: MetaCyc 3.4.13.21-RXN
- Xaa-Pro dipeptidase (EC 3.4.13.9): dipeptide with a C-terminal L-proline + H2O = proteinogenic amino acid + L-proline
   note: natural substrates, generic, protein
   ids: MetaCyc 3.4.13.9-RXN
- cysteinylglycine-S-conjugate dipeptidase (EC 3.4.13.23): S-(4-hydroxy-2-methylpentan-2-yl)-L-cysteinylglycine + H2O = S-(4-hydroxy-2-methylpentan-2-yl)-L-cysteine + glycine
   note: natural substrates
   ids: MetaCyc RXN-19563
- cysteinylglycine-S-conjugate dipeptidase (EC 3.4.13.23): S-(4-hydroxy-3-methylbutan-2-yl)-L-cysteinylglycine + H2O = S-(4-hydroxy-3-methylbutan-2-yl)-L-cysteine + glycine
   note: natural substrates
   ids: MetaCyc RXN-19564
- cysteinylglycine-S-conjugate dipeptidase (EC 3.4.13.23): S-(4-oxo-2-methylpentan-2-yl)-L-cysteinylglycine + H2O = S-(4-oxo-2-methylpentan-2-yl)-L-cysteine + glycine
   note: natural substrates
   ids: MetaCyc RXN-19565
- cysteinylglycine-S-conjugate dipeptidase (EC 3.4.13.23): S-(5-hydroxypentan-3-yl)-L-cysteinylglycine + H2O = S-(5-hydroxypentan-3-yl)-L-cysteine + glycine
   note: natural substrates
   ids: MetaCyc RXN-19566
- cysteinylglycine-S-conjugate dipeptidase (EC 3.4.13.23): S-(1-hydroxyhexan-3-yl)-L-cysteinylglycine + H2O = S-(1-hydroxyhexan-3-yl)-L-cysteine + glycine
   note: natural substrates
   ids: MetaCyc RXN-19567
- cysteinylglycine-S-conjugate dipeptidase (EC 3.4.13.23): S-(methylmercury)-L-cysteinylglycine + H2O = S-(methylmercury)-L-cysteine + glycine
   note: natural substrates
   ids: MetaCyc RXN-19603
- Xaa-Arg dipeptidase (EC 3.4.13.4): dipeptide with a C-terminal L-arginine + H2O = proteinogenic amino acid + L-arginine
   note: natural substrates, generic, protein
   ids: MetaCyc RXN-19941
- Xaa-Arg dipeptidase (EC 3.4.13.4): dipeptide with a C-terminal L-lysine + H2O = proteinogenic amino acid + L-lysine
   note: natural substrates, generic, protein
   ids: MetaCyc RXN-19942
- Xaa-Arg dipeptidase (EC 3.4.13.4): dipeptide with a C-terminal L-ornithine + H2O = proteinogenic amino acid + L-ornithine
   note: natural substrates, generic, protein
   ids: MetaCyc RXN-19943
- cytosol nonspecific dipeptidase (EC 3.4.13.18): 4-(N-(S-cysteinylglycylacetyl)amino) phenylarsonous acid + H2O = 4-(N-(S-cysteinylacetyl)amino)phenylarsonous acid + glycine
   note: natural substrates
   ids: MetaCyc RXN-22400
- cytosol nonspecific dipeptidase (EC 3.4.13.18): L-alanyl-L-threonine + H2O = L-alanine + L-threonine
   note: This reaction is needed because automated instantiation of this case fails for the generic version |FRAME: 3.4.13.18-RXN|.; natural substrates
   ids: MetaCyc RXN0-6980
- cytosol nonspecific dipeptidase (EC 3.4.13.18): glycyl-L-glutamine + H2O = glycine + L-glutamine
   note: This reaction is needed because automated instantiation of this case fails for the generic version |FRAME: 3.4.13.18-RXN|.; natural substrates
   ids: MetaCyc RXN0-6983
- beta-Ala-His dipeptidase (EC 3.4.13.20): anserine + H2O = beta-Ala + Ntau-methyl-L-histidine
   note: natural substrates
   ids: BRENDA BS361507